Dopey2: innate immunity interactions
Curated in InnateDB. Organism: Mus musculus.

- Zfp322a interacts with Dopey2 (physical association; Dopey2 dna). chromatin immunoprecipitation array, embryonic stem cell line, PMID 24550733